PLD2 (Homo sapiens): relations recorded in HumanCyc
Pathway Commons derived these pairs by rule from the database's reactions. Any PMIDs belong to those reactions, and may not test the pair.

PLD2 catalyses a step that follows the step catalysed by CEPT1 [PMID 8530346, 9140189, 9395408, 9582313, 9761774, 10191259 and 3 more]; CHPT1 [PMID 9395408, 9582313]; LPCAT1 [PMID 8530346, 9140189, 9582313, 9761774, 16243729, 16704971 and 5 more]; LPCAT2 [PMID 8530346, 9140189, 9582313, 9761774, 16243729, 16704971 and 5 more]; LPCAT3 [PMID 8530346, 9140189, 9582313, 9761774, 16243729, 16704971 and 5 more]; LPCAT4 [PMID 8530346, 9140189, 9582313, 9761774, 16243729, 16704971 and 5 more].
PLD2 catalyses a step that precedes the step catalysed by CDS1 [PMID 3135804, 3718705, 8530346, 9115637, 9395408, 9407135 and 2 more]; CDS2 [PMID 9889000]; CHAT [PMID 1339386, 8530346, 9140189, 9395408, 9582313, 9761774 and 5 more]; CHDH [PMID 23906661]; CHKA [PMID 8530346, 9140189, 9395408, 9582313, 9761774, 9973503 and 5 more]; CHKB [PMID 8530346, 9140189, 9395408, 9582313, 9761774, 9973503 and 5 more]; PCNA [PMID 9889000]; PLPP1 [PMID 1384468, 3135804, 8498538, 9395408, 9582313, 11182251 and 5 more]; PLPP2 [PMID 3135804, 9395408, 9582313, 11182251]; PLPP3 [PMID 3135804, 9395408, 9582313, 11182251]; PLPP4 [PMID 9973503, 10224668, 15294978, 16497229, 17590538]; PLPPR2; PLPPR3; PLPPR4; PROKR2 [PMID 9889000]; TMEM230 [PMID 9889000].